Data on one enzyme class from the literature (BRENDA)
Reaction: ATP + D-ribose 5-phosphate = ADP + alpha-D-ribose 1,5-bisphosphate
Natural substrates and products in Pelomonas saccharophila: ATP + D-ribose 5-phosphate -> D-ribose 1,5-bisphosphate + ADP [Alpers 1975]
Substrates and products in Pelomonas saccharophila: ATP + D-ribose 5-phosphate -> D-ribose 1,5-bisphosphate + ADP (adenosine tetraphosphate can substitute for ATP with 25% residual activity) [Alpers 1975]; no substrates: ribose 1-phosphate, glucose 6-phosphate, glucose 1-phosphate, ITP, UTP, ADP, 3',5'-cAMP [Alpers 1975]
Inhibitors (-) in Pelomonas saccharophila: ATP (above 2 mM) [Alpers 1975]; EDTA (reversed by Mg2+) [Alpers 1975]; ribose 5-phosphate (above 2 mM) [Alpers 1975]
KM in Pelomonas saccharophila: 1 mM for ATP (cosubstrate: ribose 5-phosphate, pH 9.1, 37°C) [Alpers 1975]; 1 mM for ribose 5-phosphate (cosubstrate: ATP, pH 9.1, 37°C) [Alpers 1975]
Specific activity in Pelomonas saccharophila: 9.86 µmol/min/mg [Alpers 1975]
pH optimum in Pelomonas saccharophila: 9.1 [Alpers 1975]
Storage in Pelomonas saccharophila: -56°C, 33 mM sodium phosphate buffer, pH 7.0, 6 months, 25% loss of activity [Alpers 1975]
Natural substrates and products in Columba sp.: ATP + D-ribose 5-phosphate -> D-ribose 1,5-bisphosphate + ADP [Kalckar 1953]
Source tissue in Columba sp.: liver [Kalckar 1953]

Enzyme: EC 2.7.1.18: phosphoribokinase.
Class: Transferases > Transferring phosphorus-containing groups > Phosphotransferases with an alcohol group as acceptor
Synonyms: kinase, phosphoribo- (phosphorylating)
Protein in Pelomonas saccharophila: studied in [Alpers 1975]
Protein in Columba sp.: pigeon [Kalckar 1953]

References:
[Alpers 1975] Alpers, J.B. Phosphoribokinase from Pseudomonas saccharophila (1975), Methods Enzymol., 42, 120-123.
[Kalckar 1953] Kalckar, H.M. The role of phosphoglycosyl compounds in the biosynthesis of nucleosides and nucleotides (1953), Biochim. Biophys. Acta, 12, 250-264.